Organism: Staphylococcus aureus (strain Mu50 / ATCC 700699)

Sub-pathway: D-fructose 6-phosphate from N-acetylneuraminate
Step 1 of 5: N-acetylneuraminate lyase, gene nanA (SAV0315), UniProt P63949, EC 4.1.3.3
  aceneuramate = aldehydo-N-acetyl-D-mannosamine + pyruvate [RHEA:23296]
  Location: Cytoplasm
  Function: Catalyzes the reversible aldol cleavage of N-acetylneuraminic acid (sialic acid; Neu5Ac) to form pyruvate and N-acetylmannosamine (ManNAc) via a Schiff base intermediate.
  Evidence for the pathway: by sequence model
Step 3 of 5: N-acetylmannosamine-6-phosphate 2-epimerase, gene nanE (SAV0318), UniProt P65516, EC 5.1.3.9
  an N-acyl-D-mannosamine 6-phosphate => an N-acyl-D-glucosamine 6-phosphate [RHEA:23932]
  aldehydo-N-acetyl-D-mannosamine 6-phosphate => N-acetyl-D-glucosamine 6-phosphate [RHEA:25257]
  Function: Epimerase involved in the degradation of sialic acid. Converts N-acetylmannosamine-6-phosphate (ManNAc-6-P) to N-acetylglucosamine-6-phosphate (GlcNAc-6-P).
  Evidence for the pathway: by sequence model
Step 5 of 5: Glucosamine-6-phosphate deaminase, gene nagB (SAV0569), UniProt P65512, EC 3.5.99.6
  alpha-D-glucosamine 6-phosphate + H2O = beta-D-fructose 6-phosphate + NH4(+) [RHEA:12172]
  Function: Catalyzes the reversible isomerization-deamination of glucosamine 6-phosphate (GlcN6P) to form fructose 6-phosphate (Fru6P) and ammonium ion.
  Evidence for the pathway: by sequence model

Pathway: N-acetylneuraminate degradation (amino-sugar metabolism) in Staphylococcus aureus (strain Mu50 / ATCC 700699).
